A human gene variant entry

Variations:
mutations; OmimVar: 602840

Networks:
TNF signaling (nt06516)

Diseases:
Lymphoproliferative syndrome (H01970)

The variant described above: CD70 mutation
KEGG variant 970v1, Homo sapiens
Type: Loss of function
Gene: CD70  CD70 molecule

References:
Abolhassani H et al. Combined immunodeficiency and Epstein-Barr virus-induced B cell malignancy in humans with inherited CD70 deficiency. J Exp Med 214:91-106 (2017) doi:10.1084/jem.20160849
